Copper (part 3 of 14)
Homo sapiens, Comparative Toxicogenomics Database, MeSH D003300

- [pyrrolidine dithiocarbamic acid binds to Copper] which results in increased activity of CASP3 protein (PMID 18671963)
- [Thiosemicarbazones binds to Copper] which results in decreased activity of CASP3 protein (PMID 20931265)
- [NSC 689534 binds to Copper] which results in increased expression of CASP4 mRNA (PMID 20971185)
- [Thiosemicarbazones binds to Copper] which results in decreased expression of CASP6 protein (PMID 20931265)
- [Chelating Agents binds to Copper] which results in increased expression of CASP7 mRNA (PMID 30911355)
- [NSC 689534 binds to Copper] which results in increased activity of CASP7 protein (PMID 20971185)
- [Ditiocarb binds to Copper] which results in increased activity of CASP8 protein (PMID 22951949)
- [Thiosemicarbazones binds to Copper] which results in decreased activity of CASP8 protein (PMID 20931265)
- [Chelating Agents binds to Copper] which results in increased cleavage of CASP9 protein (PMID 30911355)
- [Copper binds to Isatin binds to 2-(2-aminoethyl)pyridine] which results in increased cleavage of CASP9 protein (PMID 17327230)
- [Copper binds to Isatin binds to trimethylenediamine] which results in increased cleavage of CASP9 protein (PMID 17327230)
- [Disulfiram binds to Copper] which results in increased activity of CASP9 protein (PMID 24690739)
- [Lead co-treated with Cadmium co-treated with Mercury co-treated with Copper co-treated with Zinc co-treated with Manganese co-treated with Chromium co-treated with Nickel] results in increased cleavage of CASP9 protein (PMID 29115570)
- Luteolin inhibits the reaction [[Lead co-treated with Cadmium co-treated with Mercury co-treated with Copper co-treated with Zinc co-treated with Manganese co-treated with Chromium co-treated with Nickel] results in increased cleavage of CASP9 protein] (PMID 29115570)
- [Thiosemicarbazones binds to Copper] which results in increased expression of CASP9 protein (PMID 20931265)
- CAT protein inhibits the reaction [[2-phenylphenol metabolite co-treated with NAD co-treated with Copper] results in increased mutagenesis of HRAS gene] (PMID 10334203)
- CAT protein inhibits the reaction [[2-phenylphenol metabolite co-treated with NAD co-treated with Copper] results in increased mutagenesis of TP53 gene] (PMID 10334203)
- CAT protein inhibits the reaction [Copper promotes the reaction [Ascorbic Acid results in decreased activity of PON1 protein]] (PMID 15104111)
- CAT protein inhibits the reaction [[CYP2D6 protein co-treated with Copper] results in increased activity of Eugenol] (PMID 15576237)
- CAT protein inhibits the reaction [[phenylhydroquinone co-treated with Copper] results in increased mutagenesis of HRAS gene] (PMID 10334203)
- CAT protein inhibits the reaction [[phenylhydroquinone co-treated with Copper] results in increased mutagenesis of TP53 gene] (PMID 10334203)
- CAT protein results in decreased susceptibility to [NSC 689534 binds to Copper] (PMID 20971185)
- [Chelating Agents binds to Copper] which results in decreased expression of CBLB mRNA (PMID 30911355)
- [NSC 689534 binds to Copper] which results in increased expression of CBLB mRNA (PMID 20971185)
- [Chelating Agents binds to Copper] which results in increased expression of CBR3 mRNA (PMID 30911355)
- [NSC 689534 binds to Copper] which results in decreased expression of CBX2 mRNA (PMID 20971185)
- [NSC 689534 binds to Copper] which results in decreased expression of CBX5 mRNA (PMID 20971185)
- [Disulfiram binds to Copper] which results in increased expression of CCAR1 protein (PMID 24690739)
- [NSC 689534 binds to Copper] which results in increased expression of CCDC126 mRNA (PMID 20971185)
- [NSC 689534 binds to Copper] which results in decreased expression of CCDC137 mRNA (PMID 20971185)
- [NSC 689534 binds to Copper] which results in decreased expression of CCDC141 mRNA (PMID 20971185)
- [NSC 689534 binds to Copper] which results in increased expression of CCDC32 mRNA (PMID 20971185)
- [NSC 689534 binds to Copper] which results in decreased expression of CCDC34 mRNA (PMID 20971185)
- [Disulfiram binds to Copper] which results in decreased expression of CCDC59 mRNA (PMID 24690739)
- [NSC 689534 binds to Copper] which results in increased expression of CCDC80 mRNA (PMID 20971185)
- [NSC 689534 binds to Copper] which results in decreased expression of CCDC85C mRNA (PMID 20971185)
- [Disulfiram binds to Copper] which results in increased expression of CCDC92 mRNA (PMID 24690739)
- [Disulfiram binds to Copper] which results in decreased expression of CCK mRNA (PMID 24690739)
- [Chelating Agents binds to Copper] which results in decreased expression of CCL2 mRNA (PMID 31162603)
- [Disulfiram binds to Copper] which results in increased expression of CCL2 mRNA (PMID 24690739)
- [Thiosemicarbazones binds to Copper] which results in increased expression of CCL2 protein (PMID 20931265)
- [Disulfiram binds to Copper] which results in decreased expression of CCL26 mRNA (PMID 24690739)
- [NSC 689534 binds to Copper] which results in increased expression of CCL26 mRNA (PMID 20971185)
- [Copper co-treated with Hydrogen Peroxide] promotes the reaction [CCL5 protein binds to CCL5 protein] (PMID 21963154)
- [Copper co-treated with Hydrogen Peroxide] results in increased activity of CCL5 protein (PMID 21963154)
- [Disulfiram binds to Copper] which results in increased expression of CCL5 mRNA (PMID 24690739)
- [NSC 689534 binds to Copper] which results in increased expression of CCN1 mRNA (PMID 20971185)
- [NSC 689534 binds to Copper] which results in increased expression of CCN2 mRNA (PMID 20971185)
- [Chelating Agents binds to Copper] which results in increased expression of CCNA1 mRNA (PMID 30911355)
- [Disulfiram co-treated with Copper] results in decreased expression of CCNA2 protein (PMID 15367699)
- [NSC 689534 binds to Copper] which results in decreased expression of CCNA2 mRNA (PMID 20971185)
- [Chelating Agents binds to Copper] which results in decreased expression of CCNB1 mRNA (PMID 30911355)
- [NSC 689534 binds to Copper] which results in decreased expression of CCNB1 mRNA (PMID 20971185)
- [Chelating Agents binds to Copper] which results in decreased expression of CCNB2 mRNA (PMID 30911355)
- [NSC 689534 binds to Copper] which results in decreased expression of CCNB2 mRNA (PMID 20971185)
- [Chelating Agents binds to Copper] which results in decreased expression of CCND1 mRNA (PMID 30911355)
- [Thiosemicarbazones binds to Copper] which results in decreased expression of CCND1 protein (PMID 20931265)
- [Chelating Agents binds to Copper] which affects the expression of CCND2 mRNA (PMID 30911355)
- [Thiosemicarbazones binds to Copper] which results in decreased expression of CCND2 protein (PMID 20931265)
- [Chelating Agents binds to Copper] which results in decreased expression of CCND3 mRNA (PMID 30911355)
- [Thiosemicarbazones binds to Copper] which results in decreased expression of CCND3 protein (PMID 20931265)
- [Thiosemicarbazones binds to Copper] which results in increased expression of CCNDBP1 protein (PMID 20931265)
- [Chelating Agents binds to Copper] which affects the expression of CCNE1 mRNA (PMID 30911355)
- [Thiosemicarbazones binds to Copper] which results in decreased expression of CCNE1 protein (PMID 20931265)
- [NSC 689534 binds to Copper] which results in decreased expression of CCNF mRNA (PMID 20971185)
- [Chelating Agents binds to Copper] which results in increased expression of CCNG1 mRNA (PMID 30911355)
- [Chelating Agents binds to Copper] which results in increased expression of CCNG2 mRNA (PMID 30911355)
- [Disulfiram binds to Copper] which results in decreased expression of CCNK mRNA (PMID 24690739)
- [NSC 689534 binds to Copper] which results in increased expression of CCNL2 mRNA (PMID 20971185)
- [NSC 689534 binds to Copper] which results in decreased expression of CCP110 mRNA (PMID 20971185)
- [Disulfiram binds to Copper] which results in increased expression of CCPG1 mRNA (PMID 24690739)
- [NSC 689534 binds to Copper] which results in increased expression of CCPG1 mRNA (PMID 20971185)
- CCS protein affects the localization of Copper (PMID 23900152)
- CCS protein affects the transport of Copper (PMID 12872841)
- CCS protein binds to Copper (PMID 25673218)
- CCS protein promotes the reaction [Copper results in increased activity of HIF1A protein] (PMID 17339407)
- CCS protein promotes the reaction [[Copper results in increased activity of HIF1A protein] which results in increased expression of VEGFA protein] (PMID 17339407)
- [Chelating Agents binds to Copper] which results in decreased expression of CD14 mRNA (PMID 30911355)
- [NSC 689534 binds to Copper] which results in decreased expression of CD302 mRNA (PMID 20971185)
- [NSC 689534 binds to Copper] which results in decreased expression of CD320 mRNA (PMID 20971185)
- [Disulfiram binds to Copper] which results in increased expression of CD46 mRNA (PMID 24690739)
- [Disulfiram binds to Copper] which results in increased expression of CD47 mRNA (PMID 24690739)
- [NSC 689534 binds to Copper] which results in decreased expression of CD47 mRNA (PMID 20971185)
- [NSC 689534 binds to Copper] which results in increased expression of CD58 mRNA (PMID 20971185)
- [Disulfiram binds to Copper] which results in increased expression of CD9 mRNA (PMID 24690739)
- [Chelating Agents binds to Copper] which results in increased expression of CDC14A mRNA (PMID 30911355)
- [Chelating Agents binds to Copper] which results in increased expression of CDC14B mRNA (PMID 30911355)
- [Chelating Agents binds to Copper] which results in increased expression of CDC16 mRNA (PMID 30911355)
- [Chelating Agents binds to Copper] which results in decreased expression of CDC20 mRNA (PMID 30911355)
- [Chelating Agents binds to Copper] which results in increased expression of CDC25A mRNA (PMID 30911355)
- [NSC 689534 binds to Copper] which results in decreased expression of CDC25A mRNA (PMID 20971185)
- [Chelating Agents binds to Copper] which results in decreased expression of CDC25B mRNA (PMID 30911355)
- [Chelating Agents binds to Copper] which results in increased expression of CDC25C mRNA (PMID 30911355)
- [Chelating Agents binds to Copper] which results in decreased expression of CDC26 mRNA (PMID 30911355)
- [Chelating Agents binds to Copper] which results in decreased expression of CDC27 mRNA (PMID 30911355)
- [Chelating Agents binds to Copper] which results in decreased expression of CDC37 mRNA (PMID 30911355)
- [Thiosemicarbazones binds to Copper] which results in increased expression of CDC37 protein (PMID 20931265)
- [Disulfiram binds to Copper] which results in increased expression of CDC42EP5 mRNA (PMID 24690739)
- [NSC 689534 binds to Copper] which results in decreased expression of CDC45 mRNA (PMID 20971185)
- [Chelating Agents binds to Copper] which results in increased expression of CDC6 mRNA (PMID 30911355)
- [Chelating Agents binds to Copper] which results in increased expression of CDC7 mRNA (PMID 30911355)
- [NSC 689534 binds to Copper] which results in decreased expression of CDC7 mRNA (PMID 20971185)
- [NSC 689534 binds to Copper] which results in decreased expression of CDCA3 mRNA (PMID 20971185)
- [NSC 689534 binds to Copper] which results in decreased expression of CDCA7 mRNA (PMID 20971185)
- [NSC 689534 binds to Copper] which results in decreased expression of CDCA7L mRNA (PMID 20971185)
- [Chelating Agents binds to Copper] which results in decreased expression of CDH1 mRNA (PMID 30911355)
- [Disulfiram binds to Copper] which results in increased expression of CDH11 mRNA (PMID 24690739)
- [NSC 689534 binds to Copper] which results in decreased expression of CDH12 mRNA (PMID 20971185)
- [Disulfiram binds to Copper] which results in increased expression of CDH2 mRNA (PMID 24690739)
- [NSC 689534 binds to Copper] which results in decreased expression of CDH3 mRNA (PMID 20971185)
- [Chelating Agents binds to Copper] which affects the expression of CDK1 mRNA (PMID 30911355)
- [NSC 689534 binds to Copper] which results in decreased expression of CDK1 mRNA (PMID 20971185)
- [NSC 689534 binds to Copper] which results in increased expression of CDK19 mRNA (PMID 20971185)
- [Chelating Agents binds to Copper] which results in decreased expression of CDK2 mRNA (PMID 30911355)
- [NSC 689534 binds to Copper] which results in decreased expression of CDK2 mRNA (PMID 20971185)
- [Chelating Agents binds to Copper] which results in decreased expression of CDK4 mRNA (PMID 30911355)
- [Disulfiram binds to Copper] which results in decreased expression of CDK5R1 mRNA (PMID 24690739)
- [Disulfiram binds to Copper] which results in increased expression of CDK5RAP3 mRNA (PMID 24690739)
- [Chelating Agents binds to Copper] which results in increased expression of CDK7 mRNA (PMID 30911355)
- [Thiosemicarbazones binds to Copper] which results in decreased expression of CDK7 protein (PMID 20931265)
- [Chelating Agents binds to Copper] which results in increased expression of CDKN1A mRNA (PMID 30911355)
- [Chelating Agents binds to Copper] which results in increased expression of CDKN1A protein (PMID 30911355)
- [Copper binds to Isatin binds to 2-(2-aminoethyl)pyridine] which results in increased expression of CDKN1A protein (PMID 17327230)
- [Copper binds to Isatin binds to trimethylenediamine] which results in increased expression of CDKN1A protein (PMID 17327230)
- [Copper results in increased activity of TP53 protein] which results in increased expression of CDKN1A mRNA (PMID 16391388)
- [NSC 689534 binds to Copper] which results in increased expression of CDKN1A mRNA (PMID 20971185)
- Tretinoin inhibits the reaction [[Copper binds to Isatin binds to trimethylenediamine] which results in increased expression of CDKN1A protein] (PMID 17327230)
- [Chelating Agents binds to Copper] which results in increased expression of CDKN1B mRNA (PMID 30911355)
- [Disulfiram binds to Copper] which results in increased expression of CDKN1B protein (PMID 24690739)
- [Disulfiram binds to Copper] which results in decreased expression of CDKN1C mRNA (PMID 24690739)
- [NSC 689534 binds to Copper] which results in increased expression of CDKN1C mRNA (PMID 20971185)
- [Thiosemicarbazones binds to Copper] which results in increased expression of CDKN1C protein (PMID 20931265)
- [Chelating Agents binds to Copper] which results in decreased expression of CDKN2A mRNA (PMID 30911355)
- [Copper results in increased activity of TP53 protein] which results in increased expression of CDKN2A mRNA (PMID 16391388)
- [Disulfiram binds to Copper] which results in decreased expression of CDKN2AIP mRNA (PMID 24690739)
- [Chelating Agents binds to Copper] which results in increased expression of CDKN2B mRNA (PMID 30911355)
- [Chelating Agents binds to Copper] which results in decreased expression of CDKN2C mRNA (PMID 30911355)
- [NSC 689534 binds to Copper] which results in decreased expression of CDKN2C mRNA (PMID 20971185)
- [Chelating Agents binds to Copper] which results in increased expression of CDKN2D mRNA (PMID 30911355)
- [Chelating Agents binds to Copper] which results in increased expression of CDKN2D protein (PMID 30911355)
- [NSC 689534 binds to Copper] which results in increased expression of CEBPB mRNA (PMID 20971185)
- [NSC 689534 binds to Copper] which results in increased expression of CEBPG mRNA (PMID 20971185)
- [Disulfiram binds to Copper] which results in increased expression of CEMIP mRNA (PMID 24690739)
- [NSC 689534 binds to Copper] which results in decreased expression of CEMIP mRNA (PMID 20971185)
- [NSC 689534 binds to Copper] which results in decreased expression of CENPF mRNA (PMID 20971185)
- [NSC 689534 binds to Copper] which results in decreased expression of CENPK mRNA (PMID 20971185)
- [NSC 689534 binds to Copper] which results in decreased expression of CENPM mRNA (PMID 20971185)
- [NSC 689534 binds to Copper] which results in decreased expression of CENPO mRNA (PMID 20971185)
- [NSC 689534 binds to Copper] which results in decreased expression of CENPU mRNA (PMID 20971185)
- [Disulfiram binds to Copper] which results in decreased expression of CENPW mRNA (PMID 24690739)
- [NSC 689534 binds to Copper] which results in increased expression of CEP135 mRNA (PMID 20971185)
- [NSC 689534 binds to Copper] which results in decreased expression of CEP41 mRNA (PMID 20971185)
- [NSC 689534 binds to Copper] which results in decreased expression of CEP68 mRNA (PMID 20971185)
- [NSC 689534 binds to Copper] which results in decreased expression of CEP78 mRNA (PMID 20971185)
- [Disulfiram binds to Copper] which results in decreased expression of CFAP53 mRNA (PMID 24690739)
- [NSC 689534 binds to Copper] which results in increased expression of CFAP70 mRNA (PMID 20971185)
- CFB protein binds to Copper (PMID 23896426)
- [Disulfiram binds to Copper] which results in increased expression of CFB mRNA (PMID 24690739)
- CFH protein binds to Copper (PMID 23896426)
- CFI protein binds to Copper (PMID 23896426)
- CFL1 protein binds to Copper (PMID 15359738)
- [Chelating Agents binds to Copper] which results in increased expression of CFLAR mRNA (PMID 30911355)
- [NSC 689534 binds to Copper] which results in increased expression of CGRRF1 mRNA (PMID 20971185)
- [Chelating Agents binds to Copper] which results in increased expression of CHAC1 mRNA (PMID 30911355)
- [NSC 689534 binds to Copper] which results in increased expression of CHAC1 mRNA (PMID 20971185)
- [NSC 689534 binds to Copper] which results in decreased expression of CHAF1A mRNA (PMID 20971185)
- [Thiosemicarbazones binds to Copper] which results in increased expression of CHAF1A protein (PMID 20931265)
- [NSC 689534 binds to Copper] which results in decreased expression of CHCHD10 mRNA (PMID 20971185)
- [NSC 689534 binds to Copper] which results in increased expression of CHD2 mRNA (PMID 20971185)
- [NSC 689534 binds to Copper] which results in decreased expression of CHDH mRNA (PMID 20971185)
- [Chelating Agents binds to Copper] which results in increased expression of CHEK1 mRNA (PMID 30911355)
- [NSC 689534 binds to Copper] which results in decreased expression of CHEK1 mRNA (PMID 20971185)
- [Chelating Agents binds to Copper] which results in decreased expression of CHEK2 mRNA (PMID 30911355)
- [Thiosemicarbazones binds to Copper] which results in increased phosphorylation of CHEK2 protein (PMID 20931265)
- [Disulfiram binds to Copper] which results in decreased expression of CHGA mRNA (PMID 24690739)
- [NSC 689534 binds to Copper] which results in increased expression of CHIC1 mRNA (PMID 20971185)
- [NSC 689534 binds to Copper] which results in increased expression of CHIC2 mRNA (PMID 20971185)
- [NSC 689534 binds to Copper] which results in increased expression of CHM mRNA (PMID 20971185)
- [Disulfiram binds to Copper] which results in decreased expression of CHMP1B mRNA (PMID 24690739)
- [NSC 689534 binds to Copper] which results in decreased expression of CHN1 mRNA (PMID 20971185)
- [Disulfiram binds to Copper] which results in decreased expression of CHORDC1 mRNA (PMID 24690739)
- [Chelating Agents binds to Copper] which results in decreased expression of CHRDL1 mRNA (PMID 31162603)
- [NSC 689534 binds to Copper] which results in decreased expression of CHRNA5 mRNA (PMID 20971185)
- [Disulfiram binds to Copper] which results in decreased expression of CIDECP1 mRNA (PMID 24690739)
- [Disulfiram binds to Copper] which results in decreased expression of CILP mRNA (PMID 24690739)
- [Disulfiram binds to Copper] which results in increased expression of CIRBP mRNA (PMID 24690739)
- [NSC 689534 binds to Copper] which results in decreased expression of CISD3 mRNA (PMID 20971185)
- [NSC 689534 binds to Copper] which results in decreased expression of CIT mRNA (PMID 20971185)
- [Disulfiram binds to Copper] which results in increased expression of CKAP4 mRNA (PMID 24690739)
- [Chelating Agents binds to Copper] which results in decreased expression of CKS2 mRNA (PMID 30911355)
- [NSC 689534 binds to Copper] which results in increased expression of CLCN4 mRNA (PMID 20971185)
- [Disulfiram binds to Copper] which results in increased expression of CLDN1 mRNA (PMID 24690739)
- [NSC 689534 binds to Copper] which results in increased expression of CLDN1 mRNA (PMID 20971185)
- [NSC 689534 binds to Copper] which results in decreased expression of CLDN11 mRNA (PMID 20971185)
- [NSC 689534 binds to Copper] which results in increased expression of CLDN12 mRNA (PMID 20971185)
- [NSC 689534 binds to Copper] which results in increased expression of CLDN15 mRNA (PMID 20971185)
- CLDN3 protein results in increased abundance of Copper (PMID 23053666)
- [CLDN3 protein results in increased abundance of Copper] promotes the reaction [[TYR protein results in increased oxidation of Levodopa] which results in increased chemical synthesis of Melanins] (PMID 23053666)
- [CLDN3 protein results in increased expression of SLC31A1 protein] which results in increased import of and results in increased abundance of Copper (PMID 23053666)
- [NSC 689534 binds to Copper] which results in decreased expression of CLDN3 mRNA (PMID 20971185)
- CLDN4 protein results in increased abundance of Copper (PMID 23053666)
- [CLDN4 protein results in increased abundance of Copper] promotes the reaction [[TYR protein results in increased oxidation of Levodopa] which results in increased chemical synthesis of Melanins] (PMID 23053666)
- [CLDN4 protein results in increased expression of SLC31A1 protein] which results in increased import of and results in increased abundance of Copper (PMID 23053666)
- [NSC 689534 binds to Copper] which results in increased expression of CLDND1 mRNA (PMID 20971185)
- CLEC3B protein binds to Copper (PMID 23896426)
- [NSC 689534 binds to Copper] which results in increased expression of CLGN mRNA (PMID 20971185)
- CLIC1 protein binds to Copper (PMID 15359738)
- [NSC 689534 binds to Copper] which results in increased expression of CLIC3 mRNA (PMID 20971185)
- [NSC 689534 binds to Copper] which results in increased expression of CLINT1 mRNA (PMID 20971185)
- [NSC 689534 binds to Copper] which results in increased expression of CLIP1 mRNA (PMID 20971185)
- [NSC 689534 binds to Copper] which results in increased expression of CLIP4 mRNA (PMID 20971185)
- [NSC 689534 binds to Copper] which results in decreased expression of CLN6 mRNA (PMID 20971185)
- [NSC 689534 binds to Copper] which results in increased expression of CLN8 mRNA (PMID 20971185)
- [Disulfiram binds to Copper] which results in decreased expression of CLP1 mRNA (PMID 24690739)
- [Chelating Agents binds to Copper] which results in decreased expression of CLSTN3 mRNA (PMID 31162603)
- [Disulfiram binds to Copper] which results in decreased expression of CLTA mRNA (PMID 24690739)
- CLU protein binds to Copper (PMID 23896426)
- CLU protein results in decreased export of Copper (PMID 21242307)
- [NSC 689534 binds to Copper] which results in increased expression of CLU mRNA (PMID 20971185)
- [NSC 689534 binds to Copper] which results in decreased expression of CLUH mRNA (PMID 20971185)
- [NSC 689534 binds to Copper] which results in decreased expression of CMBL mRNA (PMID 20971185)
- [Disulfiram binds to Copper] which results in increased expression of CMKLR2 mRNA (PMID 24690739)
- [NSC 689534 binds to Copper] which results in decreased expression of CMTM7 mRNA (PMID 20971185)
- [NSC 689534 binds to Copper] which results in decreased expression of CNKSR2 mRNA (PMID 20971185)
- [Disulfiram binds to Copper] which results in increased expression of CNTNAP1 mRNA (PMID 24690739)
- [NSC 689534 binds to Copper] which results in decreased expression of COCH mRNA (PMID 20971185)
- [NSC 689534 binds to Copper] which results in increased expression of COL11A1 mRNA (PMID 20971185)
- [Disulfiram binds to Copper] which results in increased expression of COL12A1 mRNA (PMID 24690739)
- [Chelating Agents binds to Copper] which affects the expression of COL1A1 mRNA (PMID 30911355)
- [Disulfiram binds to Copper] which results in increased expression of COL1A2 mRNA (PMID 24690739)
- [NSC 689534 binds to Copper] which results in decreased expression of COL1A2 mRNA (PMID 20971185)
- [Chelating Agents binds to Copper] which results in decreased expression of COL3A1 mRNA (PMID 30911355, 31162603)
- [Disulfiram binds to Copper] which results in increased expression of COL3A1 mRNA (PMID 24690739)
- [Chelating Agents binds to Copper] which results in decreased expression of COL4A1 mRNA (PMID 30911355)
- [Disulfiram binds to Copper] which results in increased expression of COL4A1 mRNA (PMID 24690739)
- [Chelating Agents binds to Copper] which results in decreased expression of COL4A2 mRNA (PMID 30911355)
- [Chelating Agents binds to Copper] which results in increased expression of COL4A3 mRNA (PMID 30911355)
- [Chelating Agents binds to Copper] which results in increased expression of COL4A4 mRNA (PMID 30911355)
- [Disulfiram binds to Copper] which results in increased expression of COL5A1 mRNA (PMID 24690739)
- [NSC 689534 binds to Copper] which results in decreased expression of COL5A2 mRNA (PMID 20971185)
- [Chelating Agents binds to Copper] which results in decreased expression of COL6A1 mRNA (PMID 30911355)
- [Chelating Agents binds to Copper] which results in increased expression of COL6A2 mRNA (PMID 30911355)
- [Disulfiram binds to Copper] which results in decreased expression of COMMD9 mRNA (PMID 24690739)
- [NSC 689534 binds to Copper] which results in increased expression of COQ10B mRNA (PMID 20971185)
- [NSC 689534 binds to Copper] which results in decreased expression of COQ8A mRNA (PMID 20971185)
- [NSC 689534 binds to Copper] which results in decreased expression of COX11 mRNA (PMID 20971185)
- COX17 protein affects the localization of Copper (PMID 23900152)
- COX17 protein affects the transport of Copper (PMID 12872841)
- [NSC 689534 binds to Copper] which results in increased expression of COX19 mRNA (PMID 20971185)
- [NSC 689534 binds to Copper] which results in decreased expression of COX5A mRNA (PMID 20971185)
- [Copper co-treated with [arsenic trichloride results in increased abundance of Arsenic]] results in decreased expression of COX7A2 mRNA (PMID 35809665)
- [NSC 689534 binds to Copper] which results in decreased expression of COX7B mRNA (PMID 20971185)
- [Copper co-treated with [arsenic trichloride results in increased abundance of Arsenic]] results in decreased expression of COXFA4 mRNA (PMID 35809665)
- Copper promotes the reaction [pyrrolidine dithiocarbamic acid promotes the reaction [[JUN protein binds to FOS protein] which results in increased expression of and results in increased activity of CP protein]] (PMID 17032174)
- Copper promotes the reaction [pyrrolidine dithiocarbamic acid results in increased expression of CP protein] (PMID 17032174)
- CP protein binds to Copper (PMID 16842975, 23896426)
- [NSC 689534 binds to Copper] which results in increased expression of CPA4 mRNA (PMID 20971185)
- [NSC 689534 binds to Copper] which results in increased expression of CPEB2 mRNA (PMID 20971185)
- [NSC 689534 binds to Copper] which results in increased expression of CPEB3 mRNA (PMID 20971185)
- [NSC 689534 binds to Copper] which results in increased expression of CPEB4 mRNA (PMID 20971185)
- [NSC 689534 binds to Copper] which results in increased expression of CPNE8 mRNA (PMID 20971185)
- [NSC 689534 binds to Copper] which results in decreased expression of CPSF3 mRNA (PMID 20971185)
- [NSC 689534 binds to Copper] which results in decreased expression of CPSF6 mRNA (PMID 20971185)
- [Disulfiram binds to Copper] which results in decreased expression of CRABP2 mRNA (PMID 24690739)
- [NSC 689534 binds to Copper] which results in decreased expression of CRABP2 mRNA (PMID 20971185)
- [Chelating Agents binds to Copper] which results in increased expression of CREB1 mRNA (PMID 30911355)
- Copper promotes the reaction [Disulfiram results in decreased activity of CREB1 protein] (PMID 15367699)
- [Disulfiram co-treated with Copper] results in decreased activity of CREB1 protein (PMID 15367699)
- [Chelating Agents binds to Copper] which results in increased expression of CREB3 mRNA (PMID 30911355)
- [Chelating Agents binds to Copper] which results in decreased expression of CREB3L1 mRNA (PMID 30911355)
- [Chelating Agents binds to Copper] which results in decreased expression of CREB3L2 mRNA (PMID 30911355)
- [Chelating Agents binds to Copper] which results in increased expression of CREB3L2 mRNA (PMID 30911355)
- [Chelating Agents binds to Copper] which affects the expression of CREB3L4 mRNA (PMID 30911355)
- [Chelating Agents binds to Copper] which results in increased expression of CREB5 mRNA (PMID 30911355)
